Calmodulin (Calmodulin-1, CALM1, UniProt P0DP23)

Organism: Homo sapiens

Function
Calmodulin mediates the control of a large number of enzymes, ion channels, aquaporins and other proteins through calcium-binding. Among the enzymes to be stimulated by the calmodulin-calcium complex are a number of protein kinases and phosphatases. Together with CCP110 and centrin, is involved in a genetic pathway that regulates the centrosome cycle and progression through cytokinesis (PubMed:16760425). Mediates calcium-dependent inactivation of CACNA1C (PubMed:26969752). Positively regulates calcium-activated potassium channel activity of KCNN2 (PubMed:27165696).

Reactions it takes part in
Calcium => [Calcium:Calmodulin]

Regulation
Calmodulin activates (+) Nitric-oxide synthase, brain
[Calcium:Calmodulin] activates (+) Myosin light chain kinase, smooth muscle